Possible Homo sapiens genes, matched automatically to the figure's text: IQGAP3, ATR, ATM, RAD17, GSTP1, PGP, NANOG, KLF4

Caption: Mechanistic overview of IQGAP3-mediated cancer therapy resistance. IQGAP3 promotes DNA repair and radioresistance by interacting with Rad17 and activating the ATM/Chk2, ATR/Chk1, and AKT signaling pathways, facilitating the efficient repair of double-strand DNA breaks and promoting cell survival after genotoxic stress. IQGAP3 upregulates drug resistance–associated efflux transporters such as P-glycoprotein (PGP), multidrug resistance–associated protein 1 (MRP1), and glutathione S-transferase π (GSTP1), leading to enhanced efflux of chemotherapeutic agents and reduced intracellular drug accumulation. IQGAP3 enhances cancer stemness by transcriptionally upregulating stem cell–associated factors (KLF4, NANOG, OCT4), thereby increasing the population of cancer stem cells. This enrichment of cancer stem cells contributes to therapy resistance and tumor relapse following treatment
Paper: IQGAP3, the overlooked oncogenic twin of IQGAP1: mapping its interactome and functional roles across cellular signaling and cancer. Samudrajit Basu, et al. Cell Commun Signal. 2026;24(NA). PMC13273963, F7
Pathway figure: Mechanistic overview of IQGAP3-mediated cancer therapy resistance
